# CBLL2
Organism: Homo sapiens
Identifier: Q8N7E2
Protein name: E3 ubiquitin-protein ligase CBLL2

Regulation collected from pathway and interaction resources:
1. BIRC6+RPS27A complex activates CBLL2 [SIGNOR; PMID 34199813]
2. BIRC6+UBA52 complex activates CBLL2 [SIGNOR; PMID 34199813]
3. BIRC6+UBB complex activates CBLL2 [SIGNOR; PMID 34199813]
4. BIRC6+UBC complex activates CBLL2 [SIGNOR; PMID 34199813]
5. RPS27A+UBE2A complex activates CBLL2 [SIGNOR; PMID 34199813]
6. RPS27A+UBE2B complex activates CBLL2 [SIGNOR; PMID 34199813]
7. RPS27A+UBE2C complex activates CBLL2 [SIGNOR; PMID 34199813]
8. RPS27A+UBE2D1 complex activates CBLL2 [SIGNOR; PMID 34199813]
9. RPS27A+UBE2D2 complex activates CBLL2 [SIGNOR; PMID 34199813]
10. RPS27A+UBE2D3 complex activates CBLL2 [SIGNOR; PMID 34199813]
11. RPS27A+UBE2D4 complex activates CBLL2 [SIGNOR; PMID 34199813]
12. RPS27A+UBE2E1 complex activates CBLL2 [SIGNOR; PMID 34199813]
13. RPS27A+UBE2E2 complex activates CBLL2 [SIGNOR; PMID 34199813]
14. RPS27A+UBE2E3 complex activates CBLL2 [SIGNOR; PMID 34199813]
15. RPS27A+UBE2G1 complex activates CBLL2 [SIGNOR; PMID 34199813]
16. RPS27A+UBE2G2 complex activates CBLL2 [SIGNOR; PMID 34199813]
17. RPS27A+UBE2H complex activates CBLL2 [SIGNOR; PMID 34199813]
18. RPS27A+UBE2I complex activates CBLL2 [SIGNOR; PMID 34199813]
19. RPS27A+UBE2J1 complex activates CBLL2 [SIGNOR; PMID 34199813]
20. RPS27A+UBE2J2 complex activates CBLL2 [SIGNOR; PMID 34199813]
21. RPS27A+UBE2K complex activates CBLL2 [SIGNOR; PMID 34199813]
22. RPS27A+UBE2L3 complex activates CBLL2 [SIGNOR; PMID 34199813]
23. RPS27A+UBE2L5 complex activates CBLL2 [SIGNOR; PMID 34199813]
24. RPS27A+UBE2L6 complex activates CBLL2 [SIGNOR; PMID 34199813]
25. RPS27A+UBE2M complex activates CBLL2 [SIGNOR; PMID 34199813]
26. RPS27A+UBE2N complex activates CBLL2 [SIGNOR; PMID 34199813]
27. RPS27A+UBE2NL complex activates CBLL2 [SIGNOR; PMID 34199813]
28. RPS27A+UBE2Q1 complex activates CBLL2 [SIGNOR; PMID 34199813]
29. RPS27A+UBE2Q2 complex activates CBLL2 [SIGNOR; PMID 34199813]
30. RPS27A+UBE2R2 complex activates CBLL2 [SIGNOR; PMID 34199813]
31. RPS27A+UBE2S complex activates CBLL2 [SIGNOR; PMID 34199813]
32. RPS27A+UBE2T complex activates CBLL2 [SIGNOR; PMID 34199813]
33. RPS27A+UBE2U complex activates CBLL2 [SIGNOR; PMID 34199813]
34. RPS27A+UBE2V1 complex activates CBLL2 [SIGNOR; PMID 34199813]
35. RPS27A+UBE2V2 complex activates CBLL2 [SIGNOR; PMID 34199813]
36. RPS27A+UBE2W complex activates CBLL2 [SIGNOR; PMID 34199813]
37. RPS27A+UBE2Z complex activates CBLL2 [SIGNOR; PMID 34199813]
38. UBA52+UBE2A complex activates CBLL2 [SIGNOR; PMID 34199813]
39. UBA52+UBE2B complex activates CBLL2 [SIGNOR; PMID 34199813]
40. UBA52+UBE2C complex activates CBLL2 [SIGNOR; PMID 34199813]
41. UBA52+UBE2D1 complex activates CBLL2 [SIGNOR; PMID 34199813]
42. UBA52+UBE2D2 complex activates CBLL2 [SIGNOR; PMID 34199813]
43. UBA52+UBE2D3 complex activates CBLL2 [SIGNOR; PMID 34199813]
44. UBA52+UBE2D4 complex activates CBLL2 [SIGNOR; PMID 34199813]
45. UBA52+UBE2E1 complex activates CBLL2 [SIGNOR; PMID 34199813]
46. UBA52+UBE2E2 complex activates CBLL2 [SIGNOR; PMID 34199813]
47. UBA52+UBE2E3 complex activates CBLL2 [SIGNOR; PMID 34199813]
48. UBA52+UBE2G1 complex activates CBLL2 [SIGNOR; PMID 34199813]
49. UBA52+UBE2G2 complex activates CBLL2 [SIGNOR; PMID 34199813]
50. UBA52+UBE2H complex activates CBLL2 [SIGNOR; PMID 34199813]
51. UBA52+UBE2I complex activates CBLL2 [SIGNOR; PMID 34199813]
52. UBA52+UBE2J1 complex activates CBLL2 [SIGNOR; PMID 34199813]
53. UBA52+UBE2J2 complex activates CBLL2 [SIGNOR; PMID 34199813]
54. UBA52+UBE2K complex activates CBLL2 [SIGNOR; PMID 34199813]
55. UBA52+UBE2L3 complex activates CBLL2 [SIGNOR; PMID 34199813]
56. UBA52+UBE2L5 complex activates CBLL2 [SIGNOR; PMID 34199813]
57. UBA52+UBE2L6 complex activates CBLL2 [SIGNOR; PMID 34199813]
58. UBA52+UBE2M complex activates CBLL2 [SIGNOR; PMID 34199813]
59. UBA52+UBE2N complex activates CBLL2 [SIGNOR; PMID 34199813]
60. UBA52+UBE2NL complex activates CBLL2 [SIGNOR; PMID 34199813]
61. UBA52+UBE2Q1 complex activates CBLL2 [SIGNOR; PMID 34199813]
62. UBA52+UBE2Q2 complex activates CBLL2 [SIGNOR; PMID 34199813]
63. UBA52+UBE2R2 complex activates CBLL2 [SIGNOR; PMID 34199813]
64. UBA52+UBE2S complex activates CBLL2 [SIGNOR; PMID 34199813]
65. UBA52+UBE2T complex activates CBLL2 [SIGNOR; PMID 34199813]
66. UBA52+UBE2U complex activates CBLL2 [SIGNOR; PMID 34199813]
67. UBA52+UBE2V1 complex activates CBLL2 [SIGNOR; PMID 34199813]
68. UBA52+UBE2V2 complex activates CBLL2 [SIGNOR; PMID 34199813]
69. UBA52+UBE2W complex activates CBLL2 [SIGNOR; PMID 34199813]
70. UBA52+UBE2Z complex activates CBLL2 [SIGNOR; PMID 34199813]
71. UBB+UBE2A complex activates CBLL2 [SIGNOR; PMID 34199813]
72. UBB+UBE2B complex activates CBLL2 [SIGNOR; PMID 34199813]
73. UBB+UBE2C complex activates CBLL2 [SIGNOR; PMID 34199813]
74. UBB+UBE2D1 complex activates CBLL2 [SIGNOR; PMID 34199813]
75. UBB+UBE2D2 complex activates CBLL2 [SIGNOR; PMID 34199813]
76. UBB+UBE2D3 complex activates CBLL2 [SIGNOR; PMID 34199813]
77. UBB+UBE2D4 complex activates CBLL2 [SIGNOR; PMID 34199813]
78. UBB+UBE2E1 complex activates CBLL2 [SIGNOR; PMID 34199813]
79. UBB+UBE2E2 complex activates CBLL2 [SIGNOR; PMID 34199813]
80. UBB+UBE2E3 complex activates CBLL2 [SIGNOR; PMID 34199813]
81. UBB+UBE2G1 complex activates CBLL2 [SIGNOR; PMID 34199813]
82. UBB+UBE2G2 complex activates CBLL2 [SIGNOR; PMID 34199813]
83. UBB+UBE2H complex activates CBLL2 [SIGNOR; PMID 34199813]
84. UBB+UBE2I complex activates CBLL2 [SIGNOR; PMID 34199813]
85. UBB+UBE2J1 complex activates CBLL2 [SIGNOR; PMID 34199813]
86. UBB+UBE2J2 complex activates CBLL2 [SIGNOR; PMID 34199813]
87. UBB+UBE2K complex activates CBLL2 [SIGNOR; PMID 34199813]
88. UBB+UBE2L3 complex activates CBLL2 [SIGNOR; PMID 34199813]
89. UBB+UBE2L5 complex activates CBLL2 [SIGNOR; PMID 34199813]
90. UBB+UBE2L6 complex activates CBLL2 [SIGNOR; PMID 34199813]
91. UBB+UBE2M complex activates CBLL2 [SIGNOR; PMID 34199813]
92. UBB+UBE2N complex activates CBLL2 [SIGNOR; PMID 34199813]
93. UBB+UBE2NL complex activates CBLL2 [SIGNOR; PMID 34199813]
94. UBB+UBE2Q1 complex activates CBLL2 [SIGNOR; PMID 34199813]
95. UBB+UBE2Q2 complex activates CBLL2 [SIGNOR; PMID 34199813]
96. UBB+UBE2R2 complex activates CBLL2 [SIGNOR; PMID 34199813]
97. UBB+UBE2S complex activates CBLL2 [SIGNOR; PMID 34199813]
98. UBB+UBE2T complex activates CBLL2 [SIGNOR; PMID 34199813]
99. UBB+UBE2U complex activates CBLL2 [SIGNOR; PMID 34199813]
100. UBB+UBE2V1 complex activates CBLL2 [SIGNOR; PMID 34199813]
101. UBB+UBE2V2 complex activates CBLL2 [SIGNOR; PMID 34199813]
102. UBB+UBE2W complex activates CBLL2 [SIGNOR; PMID 34199813]
103. UBB+UBE2Z complex activates CBLL2 [SIGNOR; PMID 34199813]
104. UBC+UBE2A complex activates CBLL2 [SIGNOR; PMID 34199813]
105. UBC+UBE2B complex activates CBLL2 [SIGNOR; PMID 34199813]
106. UBC+UBE2C complex activates CBLL2 [SIGNOR; PMID 34199813]
107. UBC+UBE2D1 complex activates CBLL2 [SIGNOR; PMID 34199813]
108. UBC+UBE2D2 complex activates CBLL2 [SIGNOR; PMID 34199813]
109. UBC+UBE2D3 complex activates CBLL2 [SIGNOR; PMID 34199813]
110. UBC+UBE2D4 complex activates CBLL2 [SIGNOR; PMID 34199813]
111. UBC+UBE2E1 complex activates CBLL2 [SIGNOR; PMID 34199813]
112. UBC+UBE2E2 complex activates CBLL2 [SIGNOR; PMID 34199813]
113. UBC+UBE2E3 complex activates CBLL2 [SIGNOR; PMID 34199813]
114. UBC+UBE2G1 complex activates CBLL2 [SIGNOR; PMID 34199813]
115. UBC+UBE2G2 complex activates CBLL2 [SIGNOR; PMID 34199813]
116. UBC+UBE2H complex activates CBLL2 [SIGNOR; PMID 34199813]
117. UBC+UBE2I complex activates CBLL2 [SIGNOR; PMID 34199813]
118. UBC+UBE2J1 complex activates CBLL2 [SIGNOR; PMID 34199813]
119. UBC+UBE2J2 complex activates CBLL2 [SIGNOR; PMID 34199813]
120. UBC+UBE2K complex activates CBLL2 [SIGNOR; PMID 34199813]
121. UBC+UBE2L3 complex activates CBLL2 [SIGNOR; PMID 34199813]
122. UBC+UBE2L5 complex activates CBLL2 [SIGNOR; PMID 34199813]
123. UBC+UBE2L6 complex activates CBLL2 [SIGNOR; PMID 34199813]
124. UBC+UBE2M complex activates CBLL2 [SIGNOR; PMID 34199813]
125. UBC+UBE2N complex activates CBLL2 [SIGNOR; PMID 34199813]
126. UBC+UBE2NL complex activates CBLL2 [SIGNOR; PMID 34199813]
127. UBC+UBE2Q1 complex activates CBLL2 [SIGNOR; PMID 34199813]
128. UBC+UBE2Q2 complex activates CBLL2 [SIGNOR; PMID 34199813]
129. UBC+UBE2R2 complex activates CBLL2 [SIGNOR; PMID 34199813]
130. UBC+UBE2S complex activates CBLL2 [SIGNOR; PMID 34199813]
131. UBC+UBE2T complex activates CBLL2 [SIGNOR; PMID 34199813]
132. UBC+UBE2U complex activates CBLL2 [SIGNOR; PMID 34199813]
133. UBC+UBE2V1 complex activates CBLL2 [SIGNOR; PMID 34199813]
134. UBC+UBE2V2 complex activates CBLL2 [SIGNOR; PMID 34199813]
135. UBC+UBE2W complex activates CBLL2 [SIGNOR; PMID 34199813]
136. UBC+UBE2Z complex activates CBLL2 [SIGNOR; PMID 34199813]

Intercellular roles and location: intracellular